Curated chemical-gene interactions, Comparative Toxicogenomics Database
Organism: organism not stated

The compound binds to protein:
- CXCR4 (PMID 21905730)

Compound: cyclo(tyrosyl-arginyl-arginyl-3-(2-naphthyl)alanyl-glycyl) (MeSH C496951)
